nondiscriminating aspartyl-tRNA synthetase
KEGG ortholog K09759
Symbol: aspC, aspS
EC: 6.1.1.23

Reactions catalysed
* ATP + L-Aspartate + tRNA(Asn) <=> AMP + Diphosphate + L-Aspartyl-tRNA(Asn) (R03647)
* tRNA(Asp) + L-Aspartate + ATP <=> L-Aspartyl-tRNA(Asp) + Diphosphate + AMP (R05577)

Pathways
* Aminoacyl-tRNA biosynthesis (map00970)

Functional classification
* KEGG Orthology (KO) > Brite Hierarchies > Protein families: metabolism > Amino acid related enzymes
* KEGG Orthology (KO) > Brite Hierarchies > Protein families: genetic information processing > Transfer RNA biogenesis
* Enzymes > 6. Ligases > 6.1  Forming carbon-oxygen bonds > 6.1.1  Ligases forming aminoacyl-tRNA and related compounds > 6.1.1.23  aspartate---tRNAAsn ligase
* Amino acid related enzymes > Aminoacyl-tRNA synthetase > Class II (A)
* Transfer RNA biogenesis > Prokaryotic type > Aminoacyl-tRNA synthetases (AARSs) > Other AARSs
* Aminoacyl-tRNA synthetases [br01613.html] > Aminoacyl-tRNA synthetases in prokaryotes and eukaryotes

Cross-references
* COG: COG0017
* GO: 0050560

References
* Curnow AW et al. Glutamyl-tRNA(Gln) amidotransferase in Deinococcus radiodurans may be confined to asparagine biosynthesis. Proc Natl Acad Sci U S A 95:12838-43 (1998) PMID:9789001
* Cardoso AM et al. A non-discriminating aspartyl-tRNA synthetase from Halobacterium salinarum. RNA Biol 3:110-4 (2006) doi:10.4161/rna.3.3.3116
* Becker HD et al. Thermus thermophilus contains an eubacterial and an archaebacterial aspartyl-tRNA synthetase. Biochemistry 39:3216-30 (2000) doi:10.1021/bi992573y
